Candidate Homo sapiens genes, from OCR of the figure and alias matching: SPARC, KDR, FLT1

Caption: A) SPARC inhibits tyrosine phosphorylation (P) of Flt1 switching the VEGF signaling to KDR leading to retinal angiogenesis. SPARC also increases VEGF expression. B) Deletion or decrease of SPARC leads to sustained activity of Flt1 which negatively impacts the mitogenic activity of KDR and in turn attenuates revascularization of central retina causing increased capillary dropout area (vaso-obliteration).
Paper: Deletion of SPARC Enhances Retinal Vaso-Obliteration in Mouse Model of Oxygen-Induced Retinopathy. Doaa Sobeih, et al. HSOA J Ophthalmol Clin Res. 2014 Dec;1(1):002. PMC4665627, F6
Pathway figure: Deletion of SPARC Enhances Retinal Vaso-Obliteration in Mouse Model of Oxygen-Induced Retinopathy
